# cggR to eno operon

Organism: Bacillus subtilis 168
Source: SubtiWiki

Genes in order:
1. cggR (BSU_33950): central glycolytic genes regulator
2. gapA (BSU_33940): glyceraldehyde-3-phosphate dehydrogenase
3. pgk (BSU_33930): phosphoglycerate kinase
4. tpi (BSU_33920): triosephosphate isomerase
5. pgm (BSU_33910): 2,3-bisphosphoglycerate-independent phosphoglycerate mutase
6. eno (BSU_33900): enolase

Repressed by: cggR
Sigma factor: sigA
